SIGLEC11: innate immunity interactions
Curated in InnateDB. Organism: Homo sapiens.

SIGLEC11 interacts with Ptpn11 (physical association). coimmunoprecipitation, macrophage, ascites, PMID 10887109; anti bait coimmunoprecipitation, macrophage, ascites, PMID 11986327
SIGLEC11 interacts with Ptpn6 (physical association). coimmunoprecipitation, macrophage, ascites, PMID 10887109; anti bait coimmunoprecipitation, macrophage, ascites, PMID 11986327